Laminaribiose
KEGG glycan G00357
Also called: Laminariobiose; 3-O-beta-D-Glucopyranosyl-D-glucose; (Glc)2

[Properties]
  Mass: 342.3
  Composition: (Glc)2

[Reactions]
  Laminaribiose + Orthophosphate <=> D-Glucose + D-Glucose 1-phosphate (R06058, EC 2.4.1.31)

[Comment]
  Same as: C02048

[Cross-references]
  CCSD
  :
  3178
  12230
  17443
  23581
  28110
  31447
  32478
  34039
  36773
  37192
  38902
  39794
  39796
  39797
  39802
  39804
  40258
  41633
  41704
  43790
  44865
  45671
  47897
  48035
  48399
  GlyTouCan:
  G52148JS
  JCGGDB:
  JCGG-STR014653
